CDC42BPB (CDC42 binding protein kinase beta (DMPK-like))
Signalling relations curated in SPIKE. Organism: Homo sapiens.

- Interacts with: RPL3 (IP) [PMID 17353931]; DDX21 (Y2H) [PMID 17145710]; DCD (Y2H) [PMID 17145710, 17353931]; RPL35 (Y2H) [PMID 17145710]; KRT78 (Y2H) [PMID 17145710, 17353931]; BRIX1 (Y2H) [PMID 17145710, 17353931]; CDC42 (Y2H) [PMID 20936779]; RIPK1 (Y2H) [PMID 20936779]; MAP2K5 (Y2H) [PMID 20936779]